EC 2.7.2.1, acetate kinase (SABIO-RK enzyme)
Other names: ATP:acetate phosphotransferase; acetokinase; AckA; AK; acetic kinase; acetate kinase (phosphorylating)
Class: Transferases > Transferring phosphorous-containing groups > Phosphotransferases with a carboxyl group as acceptor

Reactions measured:
- ATP + Acetate <-> ADP + Acetyl phosphate
- ATP + Propanoate <-> ADP + Propanoyl phosphate
- Acetate + GTP <-> GDP + Acetyl phosphate
- Acetate + ITP <-> IDP + Acetyl phosphate
- ATP + Butanoate <-> ADP + Butanoyl phosphate